Pathway figure: Impaired efferocytosis in aging
Paper: Efferocytosis: The Janus‐Faced Gatekeeper of Aging and Tumor Fate. Zaoqu Liu, et al. Aging Cell. 2025 Feb;24(2). PMC11822654, F3
Text mining of the figure suggests these Homo sapiens genes: CD47, CD24, MERTK, AXL, TYRO3, SIRPA, GAS6

Caption: Impaired efferocytosis in aging. Senescent cells have increased expression of CD47 and CD24, which bind to SIRPα and Siglec‐10 on the macrophage surface, respectively. This leads to phosphorylation of ITIM structural domain proteins in macrophages, which results in recruitment and activation of SHP‐1. Activated SHP‐1 inhibits cytoskeletal rearrangements through downstream signaling pathways, thereby inhibiting efferocytosis. Furthermore, senescent cells secrete SASP to cleave MerTK on the macrophage surface, shedding its extracellular portion and thus preventing it from performing its normal function. In aging, macrophages have decreased expression of TAM receptors (including MerTK, Axl, and Tyro3) and Gas6, which impairs macrophage binding to dying cells. In addition, mitochondrial fission promotes Ca2+ release from the endoplasmic reticulum, driving phagosome–lysosome fusion and vesicular transport. However, Drp1 protein, a key protein involved in mitochondrial fission, has decreased activity in aging, leading to dysregulation of mitochondrial fission. The resultant combination of the above events leads to impaired efferocytosis in aging, resulting in tissue inflammation that promotes further aging
